One subsystem of iBWG_1329, a genome-scale metabolic model of Escherichia coli BW2952: 22 reactions and 23 genes.

- L-Alanine + ATP + TRNA(Ala) -> L-Alanyl-tRNA(Ala) + AMP + Diphosphate in the cytosol. Alanyl-tRNA synthetase (EC 6.1.1.7), encoded by BWG_RS13475.
- L-Arginine + ATP + TRNA(Arg) -> AMP + L-Arginyl-tRNA(Arg) + Diphosphate in the cytosol. Arginyl-tRNA synthetase (EC 6.1.1.19), encoded by BWG_RS09295.
- L-Asparagine + ATP + TRNA Asn -> AMP + L-Asparaginyl-tRNA(Asn) + Diphosphate in the cytosol. Asparaginyl-tRNA synthetase (EC 6.1.1.22), encoded by BWG_RS04360.
- L-Aspartate + ATP + TRNA(Asp) -> AMP + L-Aspartyl-tRNA(Asp) + Diphosphate in the cytosol. Aspartyl-tRNA synthetase (EC 6.1.1.12, 6.1.1.23), encoded by BWG_RS09245.
- ATP + L-Cysteine + TRNA(Cys) -> AMP + L-Cysteinyl-tRNA(Cys) + Diphosphate in the cytosol. Cysteinyl-tRNA synthetase (EC 6.1.1.16, 6.1.1.15), encoded by BWG_RS02230.
- ATP + L-Glutamine + TRNA(Gln) -> AMP + L-Glutaminyl-tRNA(Gln) + Diphosphate in the cytosol. Glutaminyl-tRNA synthetase (EC 6.1.1.18), encoded by BWG_RS03035.
- ATP + Glycine + TRNA(Gly) -> AMP + Glycyl-tRNA(Gly) + Diphosphate in the cytosol. Glycyl-tRNA synthetase (EC 6.1.1.14), encoded by BWG_RS17935 and BWG_RS17940.
- ATP + L-Histidine + TRNA(His) -> AMP + L-Histidyl-tRNA(His) + Diphosphate in the cytosol. Histidyl-tRNA synthetase (EC 6.1.1.21), encoded by BWG_RS12555.
- ATP + L-Isoleucine + TRNA(Ile) -> AMP + L-Isoleucyl-tRNA(Ile) + Diphosphate in the cytosol. Isoleucyl-tRNA synthetase (EC 6.1.1.5), encoded by BWG_RS00125.
- ATP + L-Lysine + TRNA(Lys) -> AMP + L-Lysine-tRNA (Lys) + Diphosphate in the cytosol. Lysyl-tRNA synthetase (EC 6.1.1.6), encoded by BWG_RS14485.
- ATP + L-Leucine + TRNA(Leu) -> AMP + L-Leucyl-tRNA(Leu) + Diphosphate in the cytosol. Leucyl-tRNA synthetase (EC 6.1.1.4), encoded by BWG_RS02865.
- ATP + L-Methionine + TRNA(Met) -> AMP + L-Methionyl-tRNA (Met) + Diphosphate in the cytosol. Methionyl-tRNA synthetase (EC 6.1.1.10), encoded by metG.
- 10-Formyltetrahydrofolate + L-Methionyl-tRNA (Met) -> N-Formylmethionyl-tRNA + H+ + 5,6,7,8-Tetrahydrofolate in the cytosol. Methionyl-tRNA formyltransferase (EC 2.1.2.9), encoded by BWG_RS16500.
- ATP + L-Phenylalanine + TRNA(Phe) -> AMP + L-Phenylalanyl-tRNA(Phe) + Diphosphate in the cytosol. Phenylalanyl-tRNA synthetase (EC 6.1.1.20), encoded by BWG_RS08425 and BWG_RS08430.
- ATP + L-Proline + TRNA(Pro) -> AMP + Diphosphate + L-Prolyl-tRNA(Pro) in the cytosol. Prolyl-tRNA synthetase (EC 6.1.1.15), encoded by BWG_RS00985.
- ATP + L-Serine + TRNA(Ser) -> AMP + Diphosphate + L-Seryl-tRNA(Ser) in the cytosol. Seryl-tRNA synthetase (EC 6.1.1.11), encoded by BWG_RS04170.
- ATP + L-Serine + TRNA(SeCys) -> AMP + Diphosphate + L-Seryl-tRNA(Sec) in the cytosol. Seryl-tRNA synthetase (selenocystein) (EC 6.1.1.11), encoded by BWG_RS04170.
- Selenophosphate + L-Seryl-tRNA(Sec) -> H+ + Phosphate + L-Selenocysteinyl-tRNA(Sec) in the cytosol. Selenocysteine synthase (EC 2.9.1.1), encoded by BWG_RS18110.
- ATP + L-Threonine + TRNA(Thr) -> AMP + Diphosphate + L-Threonyl-tRNA(Thr) in the cytosol. Threonyl-tRNA synthetase (EC 6.1.1.3), encoded by BWG_RS08455.
- ATP + TRNA(Trp) + L-Tryptophan -> AMP + Diphosphate + L-Tryptophanyl-tRNA(Trp) in the cytosol. Tryptophanyl-tRNA synthetase (EC 6.1.1.2), encoded by BWG_RS16990.
- ATP + TRNA(Val) + L-Valine -> AMP + Diphosphate + L-Valyl-tRNA(Val) in the cytosol. Valyl-tRNA synthetase (EC 6.1.1.9), encoded by BWG_RS21935.
- ATP + TRNA(Tyr) + L-Tyrosine -> AMP + Diphosphate + L-Tyrosyl-tRNA(Tyr) in the cytosol. Tyrosyl-tRNA synthetase (EC 6.1.1.1), encoded by BWG_RS08030.

Genes: BWG_RS13475, BWG_RS09295, BWG_RS04360, BWG_RS09245, BWG_RS02230, BWG_RS16500, BWG_RS03035, BWG_RS17935, BWG_RS17940, BWG_RS12555, BWG_RS00125, BWG_RS14485, BWG_RS02865, metG, BWG_RS08425, BWG_RS08430, BWG_RS00985, BWG_RS18110, BWG_RS04170, BWG_RS08455, BWG_RS16990, BWG_RS21935, BWG_RS08030

Subsystem: tRNA Charging